Curated lipid reactions of one Mycobacterium tuberculosis H37Rv enzyme (SwissLipids):

1. 1,2-dihexadecanoyl-sn-glycero-3-phosphocholine + H2O => 1-hexadecanoyl-sn-glycero-3-phosphocholine + hexadecanoate + H+ (RHEA:41224)
2. 1-hexadecanoyl-2-(5Z,8Z,11Z,14Z-eicosatetraenoyl)-sn-glycero-3-phosphoethanolamine + H2O => H+ + (5Z,8Z,11Z,14Z)-eicosatetraenoate + 1-hexadecanoyl-sn-glycero-3-phosphoethanolamine (RHEA:40432)
3. hexadecanoyl-CoA + H2O => CoA + hexadecanoate + H+ (RHEA:16646)
4. H2O + decanoyl-CoA => decanoate + H+ + CoA (RHEA:40060)
5. 1-acyl-2-(5Z,8Z,11Z,14Z)-eicosatetraenoyl-sn-glycero-3-phosphocholine + H2O => H+ + (5Z,8Z,11Z,14Z)-eicosatetraenoate + 1-acyl-sn-glycero-3-phosphocholine (RHEA:40652)
6. 1,2-di-(9Z-octadecenoyl)-sn-glycero-3-phospho-L-serine + H2O => H+ + 1-(9Z-octadecenoyl)-sn-glycero-3-phospho-L-serine + (9Z)-octadecenoate (RHEA:47329)
7. H2O + dodecanoate ester => H+ + aliphatic alcohol + dodecanoate (RHEA:47365)
8. H2O + tetradecanoate ester => tetradecanoate + H+ + aliphatic alcohol (RHEA:47389)
9. hexadecanoate ester + H2O => hexadecanoate + H+ + aliphatic alcohol (RHEA:47393)

Together, these records describe Rv3802c (Carboxylesterase/lipase Culp6, O53581), Mycobacterium tuberculosis H37Rv.